MNXR177428: RXN-9159.c

Reaction: NAD(P) + CDP-alpha-D-paratose = NAD(P)H + CDP-4-dehydro-3,6-dideoxy-alpha-D-glucose
Not balanced or not checked.

The same reaction in each source database:
- ModelSEED rxn25403 (RXN-9159.c): H+ + CDP-4-dehydro-3,6-dideoxy-D-glucose + NADH-P-OR-NOP = CDPparatose + NAD-P-OR-NOP
